# Mitochondrial calcium uniporter complex

Organism: Homo sapiens
Source: CORUM
Cell line: HEK-293T cells; HeLa cells
Purification: anti tag coimmunoprecipitation; mass spectrometry studies of complexes
Reference: PMID 24231807

Subunit EMRE (SMDT1) is essential for in vivo uniporter current and additionally bridges the calcium-sensing role of MICU1 and MICU2 with the calcium conducting role of MCU.

Subunits (5):
- MICU1 (mitochondrial calcium uptake 1): Calcium uptake protein 1, mitochondrial
- SMDT1 (single-pass membrane protein with aspartate rich tail 1): Essential MCU regulator, mitochondrial
- MICU2 (mitochondrial calcium uptake 2): Calcium uptake protein 2, mitochondrial
- MCU (mitochondrial calcium uniporter): Calcium uniporter protein, mitochondrial
- MCUB (mitochondrial calcium uniporter dominant negative subunit beta): Calcium uniporter regulatory subunit MCUb, mitochondrial

Synonyms: Mitochondrial calcium uniplex; MCU complex
Functions: mitochondrion; mitochondrial calcium ion transmembrane transport; mitochondrial calcium ion homeostasis
Disease: Loss-of-function mutations in MICU1 cause a brain and muscle disorder linked to primary alterations in mitochondrial calcium signaling (OMIM:615673, PMID:24336167).
